Pathway figure: Magnoliae Cortex and maize modulate Porphyromonas gingivalis-induced inflammatory reactions
Paper: Magnoliae Cortex and maize modulate Porphyromonas gingivalis-induced inflammatory reactions. Jae-Yoon Kim, et al. J Periodontal Implant Sci. 2018 Apr;48(2):70-83. PMC5944225, F9
Automatic matches of the figure's words to Homo sapiens gene names (unchecked): STAT3, MT-CO2, IL1B

Caption: ML soft 75% ethanol Magnoliae Cortex extract (60 μg/mL in 1% DMSO), Z: titrated unsaponifiable maize extract fraction (300 μg/mL in 1% DMSO), Pam3CSK4: synthetic Toll-like receptors of Porphyromonas gingivalis, MZ: the combination treatment of M and Z, JNK 1/2: c-Jun N-terminal kinase 1/2, p38: p38 mitogen-activated protein kinase, ERK 1/2: extracellular signal-regulated kinase 1/2, NF-κB/IκBα: nuclear transcription factor κB pathway, JAK/STAT3: Janus kinase/signal transduction and activator of transcription 3 signaling pathway, iNOS: inducible nitric oxide synthase, COX-2: cyclooxygenase-2, IL: interleukin; PGE2: prostaglandin E2, NO: nitric oxide, DMSO: dimethyl sulfoxide.
